bisphenol F
Danio rerio, Comparative Toxicogenomics Database, MeSH C000611646

Bisphenol F results in decreased expression of mRNA:
- abcf2a, acsl4b, adam8a, adamts8a, adgrb1b, ago3b, ahnak, alas2, ankrd22, anxa2a, anxa5b, apoea, b4galt1, bcl10, bzw1b, c7b, cd44a, cdh1, ces2a, chst6, cldn7b, cldnb, cnn2, creb3l1, csrnp1a, dhrs13a.1, dsc2l, dusp5, eif4a1a, elovl1a, emx3, epha2a, esrrd, fam43a, fkbp5, flna, fosaa, fosl2, frmd4bb, gale, galnt6, gcga, gsto2, higd1a, homeza, hsd11b2, hsh2d, hsp70.3, hsp70l, hsp90aa1.1, ifngr1, ikbkb, il1b, inavab, inhbaa, inka2, irg1l, irs2a, itga6b, itgb4, itln3, jac9, kbtbd11, kcnk1a, kdm6ba, klf13, klf3, klf4, klf5l, ldlrb, lmna, loxl2a, lye, mafbb, mafk, mfsd2ab, mmp13a.1, mmp9, mst1ra, mthfd1l, myh6, mylipb, myo1f, nfil3-5, nfil3-6, nfkbiab, niban2a, noxo1a, npc1, nr0b2a, nr4a3, nuak1a, odc1, pdk2b, peds1b, perp, pfkfb4b, pgp, pik3cb, pik3r3a, pitpnaa, pkp2, pkp3a, pla2g4aa, plek2, plekhn1, pnp5a, prelid3b, prickle1a, prkcdb, prkchb, ptgs2b, rab11al, rcan1a, rdh10b, rgl3a, rgs2, ripk4, rnf19b, s100a10b, s100a11, scpp8, sgk2b, sgms2b, mnmip1, slc16a3b, slc16a6b, slc16a9a, slc20a1b, slc25a25a, slc25a25b, slc25a33, slc2a1b, slc38a5a, slc4a1a, slc7a3a, slc7a3b, smtnl2, snrkb, sptlc2b, srgn, stard14, stat1b, stat4, tcap, timp2b, tnfrsf1a, tnfrsfa, trib1, tspan34b (PMID 30265984)
- tuft1a, txna, usp2b, wbp1lb, wee1, xiap, zfand5a (PMID 30265984)
- adma, aqp12, atf6, c3a.1, dhcr7, fa2h, fabp1a, fasn, hmgcra, insig1, ldlra, lrp5, mapkapk2a, osbpl2b, phb1, pparg, rapgef3, saa, serpine1, tfpia, txnipa (PMID 35598417)
- ifnphi1, mpx, mxa, rag1, rag2, sod1, sod2, ticam1, tlr2, tlr3, tnfa (PMID 28806546)
- ccnd1, cyp1a, cyp2ad2, cyp3a65, dmc1, fas, gnrh3, gstt1b, pcna, sycp3 (PMID 39875058)
- bmp4, cacna1c, cacna1g (PMID 37418940)
- cat, esr2b, gpx1a (PMID 34299453)
- cxcl18b, eps8l1a, prkchb (PMID 30826544)
- cyp17a1, hsd17b1, star (PMID 28741210)
- chrna1 (PMID 36805134)
- esr1 (PMID 36497860)

Bisphenol F results in increased expression of mRNA:
- amn1, bfsp2, btg2, capn3a, ccn1, col2a1a, col9a3, cryaa, cryba1b, cryba1l1, cryba1l2, cryba2a, cryba2b, cryba4, crybb1, crybb1l1, crybb1l2, crybgx, crygm2d10, crygm2d11, crygm2d12, crygm2d13, crygm2d14, crygm2d15, crygm2d16, crygm2d18, crygm2d19, crygm2d4, crygm2d5, crygm2d6, crygm2d8, crygm2d9, crygm5, crygmx, crygmxl2, crygn1, crygn2, dusp1, egr4, epgn, fosab, foxq1b, grifin, id1, jdp2b, junba, junbb, klf2a, krt1-19e, lctlb, lgsn, lim2.1, lim2.3, lim2.4, mipa, npas4a, pik3r3b, polr2m, tgm1l3 (PMID 30265984)
- apoa1a, apoc1, apoeb, bhmt, cd36, cel.1, dio1, f2, fabp3, fabp6, fn1a, g0s2, gatm, hspa8, ins, lima1a, mttp, pck1, plin2, scp2a, slc38a2, soat2 (PMID 35598417)
- cyp11a1.1, cyp19a1a, esr1, fshr, gnrh2, gnrh3, gnrhr1, gnrhr2, lhb, vtg1 (PMID 28741210)
- kcnab1a, kcnh4a, kcnj6, kctd12b, kctd13, ryr1a, ryr1b, ryr3 (PMID 36805134)
- abca1b, cyp3a65, elovl6, scd (PMID 33993092)
- kiss1, kiss1ra, kiss2, lhcgr (PMID 30893755)
- cyp19a1b, esr2a, esr2b (PMID 28407500)
- bcl2a, cyp3c4 (PMID 39875058)
- cat, gpx1a (PMID 36497860)
- hhex, ugt1ab (PMID 30639807)
- mmp9 (PMID 28806546)
- tgm1 (PMID 30826544)

Bisphenol F results in increased expression of protein:
- fshb, lhb (PMID 30893755)
- il1b, il6 (PMID 35598417)
- esr1 (PMID 29397701)

Bisphenol F affects the expression of mRNA:
- fshb, lhcgr (PMID 28741210)
- sod1 (PMID 36497860)
- spaca6 (PMID 39875058)

Bisphenol F binds to protein:
- esr1, esr2a, esr2b (PMID 29397701)

Bisphenol F affects the expression of protein:
- vtg1 (PMID 36152365)

Interactions in context:
- [bisphenol A co-treated with bisphenol B co-treated with bisphenol F co-treated with bisphenol AF] results in decreased expression of ATP2A2A mRNA (PMID 37418940)
- [bisphenol A co-treated with bisphenol B co-treated with bisphenol F co-treated with bisphenol AF] results in decreased expression of CACNA1C mRNA (PMID 37418940)
- [bisphenol A co-treated with bisphenol B co-treated with bisphenol F co-treated with bisphenol AF] results in decreased expression of CACNA1G mRNA (PMID 37418940)
- [Pam(3)CSK(4) peptide co-treated with bisphenol F] results in decreased expression of CAT mRNA (PMID 28806546)
- [bisphenol A co-treated with bisphenol B co-treated with bisphenol F co-treated with bisphenol AF] results in increased expression of CYP19A1B mRNA (PMID 37418940)
- Fulvestrant inhibits the reaction [[bisphenol A co-treated with bisphenol B co-treated with bisphenol F co-treated with bisphenol AF] results in increased expression of CYP19A1B mRNA] (PMID 37418940)
- Fulvestrant inhibits the reaction [bisphenol F results in increased expression of CYP19A1B mRNA] (PMID 28407500)
- [Fadrozole co-treated with Fulvestrant] inhibits the reaction [bisphenol F results in increased expression of GNRH3 mRNA] (PMID 30893755)
- [Pam(3)CSK(4) peptide co-treated with bisphenol F] results in decreased expression of IFNPHI1 mRNA (PMID 28806546)
- [Poly I-C co-treated with bisphenol F] results in decreased expression of IFNPHI1 mRNA (PMID 28806546)
- [Fadrozole co-treated with Fulvestrant] inhibits the reaction [bisphenol F results in increased expression of KISS1 mRNA] (PMID 30893755)
- Fadrozole inhibits the reaction [bisphenol F results in increased expression of KISS1 mRNA] (PMID 30893755)
- Fulvestrant inhibits the reaction [bisphenol F results in increased expression of KISS1 mRNA] (PMID 30893755)
- [bisphenol A co-treated with bisphenol B co-treated with bisphenol F co-treated with bisphenol AF] results in decreased expression of MCU mRNA (PMID 37418940)
- [Pam(3)CSK(4) peptide co-treated with bisphenol F] results in increased expression of MMP9 mRNA (PMID 28806546)
- [Pam(3)CSK(4) peptide co-treated with bisphenol F] results in decreased expression of MPX mRNA (PMID 28806546)
- [Poly I-C co-treated with bisphenol F] results in decreased expression of MPX mRNA (PMID 28806546)
- [Pam(3)CSK(4) peptide co-treated with bisphenol F] results in decreased expression of MXA mRNA (PMID 28806546)
- [Poly I-C co-treated with bisphenol F] results in decreased expression of MXA mRNA (PMID 28806546)
- [Pam(3)CSK(4) peptide co-treated with bisphenol F] results in decreased expression of MYD88 mRNA (PMID 28806546)
- [Poly I-C co-treated with bisphenol F] results in decreased expression of MYD88 mRNA (PMID 28806546)
- [Pam(3)CSK(4) peptide co-treated with bisphenol F] results in decreased expression of RAG1 mRNA (PMID 28806546)
- [Poly I-C co-treated with bisphenol F] results in decreased expression of RAG1 mRNA (PMID 28806546)
- [Pam(3)CSK(4) peptide co-treated with bisphenol F] results in decreased expression of RAG2 mRNA (PMID 28806546)
- [Poly I-C co-treated with bisphenol F] results in decreased expression of RAG2 mRNA (PMID 28806546)
- [bisphenol A co-treated with bisphenol B co-treated with bisphenol F co-treated with bisphenol AF] results in decreased expression of SCN5LAB mRNA (PMID 37418940)
- [Pam(3)CSK(4) peptide co-treated with bisphenol F] results in decreased expression of SOD1 mRNA (PMID 28806546)
- [Poly I-C co-treated with bisphenol F] results in decreased expression of SOD1 mRNA (PMID 28806546)
- [Pam(3)CSK(4) peptide co-treated with bisphenol F] results in decreased expression of SOD2 mRNA (PMID 28806546)
- [Poly I-C co-treated with bisphenol F] results in decreased expression of SOD2 mRNA (PMID 28806546)
- [Pam(3)CSK(4) peptide co-treated with bisphenol F] results in decreased expression of TICAM1 mRNA (PMID 28806546)
- [Poly I-C co-treated with bisphenol F] results in decreased expression of TICAM1 mRNA (PMID 28806546)
- [bisphenol F co-treated with Pam(3)CSK(4) peptide] results in decreased expression of TLR2 mRNA (PMID 28806546)
- [bisphenol F co-treated with Poly I-C] results in decreased expression of TLR2 mRNA (PMID 28806546)
- [Pam(3)CSK(4) peptide co-treated with bisphenol F] results in decreased expression of TLR3 mRNA (PMID 28806546)
- [Poly I-C co-treated with bisphenol F] results in decreased expression of TLR3 mRNA (PMID 28806546)
- [Pam(3)CSK(4) peptide co-treated with bisphenol F] results in decreased expression of TNFA mRNA (PMID 28806546)
- [Poly I-C co-treated with bisphenol F] results in decreased expression of TNFA mRNA (PMID 28806546)
- [Fadrozole co-treated with Fulvestrant] inhibits the reaction [bisphenol F results in increased expression of VTG1 mRNA] (PMID 30893755)
- Fadrozole inhibits the reaction [bisphenol F results in increased expression of VTG1 mRNA] (PMID 30893755)

Effects on cell and tissue processes:
- bisphenol F affects amino acid metabolic process, in Tissues (PMID 36152365)
- [bisphenol F affects amino acid metabolic process] which affects the abundance of Alanine, in Tissues (PMID 36152365)
- [bisphenol F affects amino acid metabolic process] which affects the abundance of Glutamic Acid, in Tissues (PMID 36152365)
- [bisphenol F affects amino acid metabolic process] which results in increased abundance of Serine, in Tissues (PMID 36152365)
- [bisphenol F affects amino acid metabolic process] which results in increased abundance of Threonine, in Tissues (PMID 36152365)
- bisphenol F affects carbohydrate metabolic process, in Tissues (PMID 36152365)
- [bisphenol F affects carbohydrate metabolic process] which affects the abundance of Arabinose, in Tissues (PMID 36152365)
- [bisphenol F affects carbohydrate metabolic process] which affects the abundance of L-talo-gamma-lactone, in Tissues (PMID 36152365)
- [bisphenol F affects carbohydrate metabolic process] which affects the abundance of Maltose, in Tissues (PMID 36152365)
- [bisphenol A co-treated with bisphenol B co-treated with bisphenol AF co-treated with bisphenol F] results in decreased cellular metabolic process, in Embryo, Nonmammalian (PMID 37418940)
- [bisphenol A co-treated with bisphenol F] results in decreased cellular metabolic process, in Embryo, Nonmammalian (PMID 37418940)
- bisphenol F results in decreased cellular metabolic process, in Liver, Cell Line (PMID 33993092)
- bisphenol F results in decreased cellular metabolic process, in Embryo, Nonmammalian (PMID 37418940)
- bisphenol F affects developmental process, in Tail (PMID 28741210)
- bisphenol F affects embryo development, in Embryo, Nonmammalian (PMID 36805134)
- [bisphenol F affects embryo development] which affects embryonic body morphogenesis, in Embryo, Nonmammalian, Body Regions (PMID 36805134)
- [bisphenol F affects embryo development] which affects heart development, in Embryo, Nonmammalian, Heart (PMID 36805134)
- bisphenol F affects embryonic body morphogenesis, in Embryo, Nonmammalian, Body Regions (PMID 36805134)
- bisphenol F results in increased estrogen biosynthetic process (PMID 28741210)
- bisphenol F affects glutathione metabolic process, in Tissues (PMID 36497860)
- [bisphenol F affects glutathione metabolic process] which results in increased abundance of Glutathione, in Tissues (PMID 36497860)
- bisphenol F results in increased glutathione peroxidase activity, in Tissues (PMID 36497860)
- bisphenol F affects hatching, in Embryo, Nonmammalian (PMID 30639807)
- bisphenol F results in decreased hatching, in Embryo, Nonmammalian (PMID 28806546)
- bisphenol F results in decreased hatching, in Ovum (PMID 28741210)
- bisphenol F results in decreased hatching, in Embryonic Structures (PMID 29397701)
- bisphenol F affects head development, in Embryo, Nonmammalian, Head (PMID 36805134)
- bisphenol F affects heart development, in Embryo, Nonmammalian, Heart (PMID 36805134)
- bisphenol F results in increased insulin metabolic process, in Liver (PMID 35598417)
- bisphenol F affects larval development, in Skull (PMID 29016128)
- bisphenol F affects larval development, in Heart (PMID 29016128)
- bisphenol F affects larval development, in Spine (PMID 29016128)
- bisphenol F affects larval development, in Yolk Sac (PMID 29016128)
- bisphenol F affects lipid metabolic process, in Liver, Cell Line (PMID 33993092)
- bisphenol F affects lipid metabolic process, in Tissues (PMID 36152365)
- [bisphenol F affects lipid metabolic process] which affects the abundance of 11-octadecenoic acid, in Tissues (PMID 36152365)
- [bisphenol F affects lipid metabolic process] which affects the abundance of Docosahexaenoic Acids, in Tissues (PMID 36152365)
- [bisphenol F affects lipid metabolic process] which affects the abundance of Eicosapentaenoic Acid, in Tissues (PMID 36152365)
- [bisphenol F affects lipid metabolic process] which affects the abundance of Ethanolamine, in Tissues (PMID 36152365)
- [bisphenol F affects lipid metabolic process] which affects the abundance of glyceryl monostearate, in Tissues (PMID 36152365)
- [bisphenol F affects lipid metabolic process] which affects the abundance of Inositol, in Tissues (PMID 36152365)
- [bisphenol F affects lipid metabolic process] which affects the abundance of Myristic Acid, in Tissues (PMID 36152365)
- [bisphenol F affects lipid metabolic process] which affects the abundance of Palmitic Acid, in Tissues (PMID 36152365)
- [bisphenol F affects lipid metabolic process] which affects the abundance of stearic acid, in Tissues (PMID 36152365)
- [bisphenol F affects lipid metabolic process] which affects the secretion of Lipids, in Liver, Cell Line (PMID 33993092)
- bisphenol F affects lipid oxidation, in Tissues (PMID 36497860)
- [bisphenol F affects lipid oxidation] which results in increased abundance of Malondialdehyde, in Tissues (PMID 36497860)
- bisphenol F results in increased negative regulation of cell cycle phase transition, in Testis, Spermatocytes (PMID 39875058)
- bisphenol F results in increased negative regulation of germ cell proliferation, in Testis (PMID 39875058)
- [bisphenol A co-treated with bisphenol F] results in increased negative regulation of heart rate, in Embryo, Nonmammalian (PMID 37418940)
- bisphenol F results in increased negative regulation of heart rate, in Embryonic Structures, Heart (PMID 29397701)
- bisphenol F results in increased negative regulation of heart rate, in Embryo, Nonmammalian (PMID 37418940)
- bisphenol F results in increased negative regulation of male gonad development, in Testis (PMID 39875058)
- bisphenol F results in increased negative regulation of testosterone secretion, in Blood, Serum (PMID 39875058)
- bisphenol F results in increased neurogenesis, in Embryo, Nonmammalian, Neurons (PMID 36805134)
- bisphenol F results in increased neurogenesis, in Embryo, Nonmammalian, Neural Stem Cells (PMID 36805134)
- bisphenol F results in increased neurotransmitter metabolic process, in Brain (PMID 36030852)
- [bisphenol F results in increased neurotransmitter metabolic process] which results in decreased abundance of Kynurenine, in Brain (PMID 36030852)
- [bisphenol F results in increased neurotransmitter metabolic process] which results in increased abundance of Choline, in Brain (PMID 36030852)
- bisphenol F affects oogenesis, in Ovum (PMID 28741210)
- bisphenol F affects phosphate-containing compound metabolic process, in Tissues (PMID 36152365)
- [bisphenol F affects phosphate-containing compound metabolic process] which affects the abundance of phosphoric acid, in Tissues (PMID 36152365)
- bisphenol F results in decreased pigmentation (PMID 29016128)
- bisphenol F results in increased positive regulation of apoptotic process, in Testis, Spermatogonia (PMID 39875058)
- bisphenol F results in increased positive regulation of behavioral fear response (PMID 36030852)
- bisphenol F results in increased positive regulation of glycogen biosynthetic process, in Liver (PMID 35598417)
- bisphenol F results in increased positive regulation of insulin secretion, in Serum (PMID 35598417)
- [bisphenol A co-treated with bisphenol B co-treated with bisphenol F co-treated with bisphenol AF] results in decreased P-type calcium transporter activity, in Embryo, Nonmammalian (PMID 37418940)
- bisphenol F results in decreased P-type calcium transporter activity, in Embryo, Nonmammalian (PMID 37418940)
- bisphenol F inhibits the reaction [Tetradecanoylphorbol Acetate results in increased reactive oxygen species biosynthetic process], in Embryo, Nonmammalian (PMID 28806546)
- bisphenol F affects reactive oxygen species metabolic process, in Liver, Cell Line (PMID 33993092)
- [bisphenol F affects reactive oxygen species metabolic process] which results in increased abundance of Reactive Oxygen Species, in Liver, Cell Line (PMID 33993092)
- bisphenol F affects social behavior, in Embryo, Nonmammalian (PMID 36805134)
- bisphenol F affects spermatogenesis, in Testis (PMID 28741210)
- bisphenol F results in decreased spermatogenesis, in Testis (PMID 39875058)
- bisphenol F affects sperm motility, in Testis, Spermatozoa (PMID 39875058)
- bisphenol F affects spinal cord development, in Spinal Cord (PMID 29016128)
- bisphenol F results in increased steroid metabolic process, in Brain (PMID 36030852)
- [bisphenol F results in increased steroid metabolic process] which results in decreased abundance of Dehydroepiandrosterone Sulfate, in Brain (PMID 36030852)
- [bisphenol F results in increased steroid metabolic process] which results in decreased abundance of pregnenolone sulfate, in Brain (PMID 36030852)
- [bisphenol F results in increased steroid metabolic process] which results in increased abundance of Estradiol, in Brain (PMID 36030852)
- [bisphenol F results in increased steroid metabolic process] which results in increased abundance of Hydrocortisone, in Brain (PMID 36030852)
- bisphenol F affects superoxide dismutase activity, in Tissues (PMID 36497860)
- bisphenol F affects swimming behavior, in Embryo, Nonmammalian (PMID 36805134)
- bisphenol F results in decreased testosterone biosynthetic process (PMID 28741210)
- bisphenol F results in increased thyroid hormone generation, in Embryo, Nonmammalian (PMID 30639807)
- [bisphenol F results in increased thyroid hormone generation] which results in increased abundance of Thyroxine, in Embryo, Nonmammalian (PMID 30639807)
- bisphenol F affects triglyceride metabolic process, in Liver, Cell Line (PMID 33993092)
- bisphenol F results in decreased tryptophan catabolic process to kynurenine, in Brain (PMID 36030852)
